feruloyl esterase
KEGG ortholog K09252
Symbol: FAEB
EC: 3.1.1.73

## Functional classification
- KEGG Orthology (KO) > Not Included in Pathway or Brite > Unclassified: metabolism > Enzymes with EC numbers
- Enzymes > 3. Hydrolases > 3.1  Acting on ester bonds > 3.1.1  Carboxylic-ester hydrolases > 3.1.1.73  feruloyl esterase

## Cross-references
- GO: 0030600

## References
- de Vries RP et al. The Aspergillus niger faeB gene encodes a second feruloyl esterase involved in pectin and xylan degradation and is specifically induced in the presence of aromatic compounds. Biochem J 363:377-86 (2002) PMID:11931668
